Curated chemical-gene interactions, Comparative Toxicogenomics Database
Organism: Mus musculus

Effects on cell and tissue processes:
- the compound results in increased positive regulation of cell death, in RAW 264.7 Cells (PMID 25977379)

Compound: 4-allylphenol (MeSH C000605268)
